MIBiG BGC0000369: hassallidin C, hassallidin D

Organism: Anabaena sp. Syke748 (NCBI taxon 1497395)
Biosynthetic class: NRPS, Type I (release by hydrolysis); saccharide, hybrid/tailoring
Locus: KJ502174.1
Annotation: completeness complete, quality questionable.

Compounds
hassallidin C: C80H126N12O35, 1814.8449 Da; class Peptide alkaloid, Fatty acid derivate, Depsipeptide; moieties acetylated hexosamine; SMILES OC(C=C1)=CC=C1CC(C(N/C(C(NC(C(NCC(N(C(C(NC2CCC(N)=O)=O)C(OC3C(OC(C)=O)C(O)C(O)C(COC(C)=O)O3)C)C)=O)=O)CCC(N)=O)=O)=C\C)=O)NC(C(C(C)O)NC(C(C(OC2=O)C)NC(C(C(O)C)NC(C(O)C(OC4OCC(O)C(OC5C(NC(C)=O)C(O)C(O)C(O)O5)C4O)CCCCCCCCCCCCC)=O)=O)=O)=O; bioactivity: antifungal; structure evidence: NMR [doi:10.1073/pnas.1320913111]; MS/MS [doi:10.1073/pnas.1320913111]
hassallidin D: C84H127N11O35, 1849.8500 Da; class Peptide alkaloid, Fatty acid derivate, Depsipeptide; moieties acetylated hexosamine; SMILES OC1=CC=C(CC2NC(=O)C(NC(=O)C(NC(=O)C(NC(=O)C(C(CCCCCCCCCCCCC)OC3C(O)C(OC4OC(O)C(O)C(O)C4NC(=O)C)C(O)CO3)O)C(C)O)C(C)OC(=O)C(CC3=CC=C(O)C=C3)NC(=O)C(C(C)OC3OC(COC(=O)C)C(O)C(O)C3OC(=O)C)N(C)C(=O)CNC(=O)C(CCC(=O)N)NC(=O)/C(=C/C)/NC2=O)C(O)C)C=C1; bioactivity: antifungal at 2.8 µg/mL; structure evidence: NMR [doi:10.1073/pnas.1320913111]; MS/MS [doi:10.1073/pnas.1320913111]

Genes, in cluster order
AHZ20758.1 (373 aa, + strand): phage integrase
AHZ20759.1 (290 aa, - strand): IS5 family IS5 ssgr transposase
hasA (AHZ20760.1; 586 aa, - strand): ABC transporter transmembrane domain/ATP-binding domain protein. predicted role: transport
hasB (AHZ20761.1; 676 aa, - strand): alpha amylase catalytic domain-containing protein. predicted role: biosynthetic, additional; domains Alpha-amylase
hasC (AHZ20762.1; 346 aa, - strand): methyltransferase domain-containing protein
hasD (AHZ20763.1; 262 aa, - strand): glycosyl transferase family 2 protein. predicted role: biosynthetic, additional; domains Glycos_transf_2
hasE (AHZ20764.1; 170 aa, - strand): GtrA-like protein
hasF (AHZ20765.1; 546 aa, - strand): putative membrane protein
hasG (AHZ20766.1; 460 aa, - strand): AMP-dependent synthetase/ligase. predicted role: biosynthetic, additional; domain order AMP-binding
hasH (AHZ20767.1; 111 aa, - strand): acyl carrier protein
hasI (AHZ20768.1; 368 aa, - strand): hypothetical protein
hasJ (AHZ20769.1; 443 aa, - strand): putative esterase. predicted role: biosynthetic, additional
hasK (AHZ20770.1; 446 aa, - strand): major facilitator transporter. predicted role: transport
hasL (AHZ20771.1; 254 aa, - strand): 3-oxoacyl-acyl-carrier-protein reductase. predicted role: biosynthetic, additional; domain order PKS_KR
hasM (AHZ20772.1; 190 aa, + strand): aspartyl/asparaginyl beta-hydroxylase
hasN (AHZ20773.1; 3053 aa, + strand): non-ribosomal peptide synthase. predicted role: biosynthetic; domain order Condensation_LCL - AMP-binding - PCP - Epimerization - TIGR01720 - Condensation_DCL - AMP-binding - PCP - Epimerization - TIGR01720
hasO (AHZ20774.1; 3645 aa, + strand): non-ribosomal peptide synthase. predicted role: biosynthetic; domain order NRPS-COM_Nterm - Condensation_DCL - AMP-binding - PCP - Condensation_DCL - AMP-binding - PCP - Epimerization - TIGR01720 - Condensation_DCL - AMP-binding - PCP
hasP (AHZ20775.1; 352 aa, + strand): NAD dependent epimerase/dehydratase. predicted role: biosynthetic, additional; domain order NAD_binding_4
hasQ (AHZ20776.1; 401 aa, + strand): glycosyltransferase MGT family. predicted role: biosynthetic, additional; domains MGT
hasR (AHZ20777.1; 368 aa, - strand): putative acyltransferase
hasS (AHZ20778.1; 174 aa, - strand): transcription factor jumonji domain-containing protein
hasT (AHZ20779.1; 255 aa, - strand): glycosyltransferase DXD motif-containing protein
hasU (AHZ20780.1; 73 aa, - strand): hypothetical protein. predicted role: biosynthetic, additional
hasV (AHZ20781.1; 2151 aa, - strand): non-ribosomal peptide synthase. predicted role: biosynthetic; domain order Condensation_Starter - AMP-binding - PCP - Condensation_DCL - AMP-binding - PCP
hasW (AHZ20782.1; 123 aa, + strand): hypothetical protein
hasX (AHZ20783.1; 313 aa, + strand): glycosyl transferase family 2 protein. predicted role: biosynthetic, additional; domains Glycos_transf_2
hasY (AHZ20784.1; 2848 aa, + strand): non-ribosomal peptide synthase. predicted role: biosynthetic; domain order Condensation_LCL - AMP-binding - nMT - PCP - Condensation_LCL - AMP-binding - PCP - Thioesterase
hasZ (AHZ20785.1; 427 aa, + strand): major facilitator transporter. predicted role: transport
AHZ20786.1 (118 aa, + strand): IS1380 family transposase
AHZ20787.1 (484 aa, + strand): hypothetical protein
AHZ20788.1 (437 aa, - strand): CemA family protein
AHZ20789.1 (730 aa, + strand): hypothetical protein

Assembly line
Module 0 on hasG (NRPS type1): adenylation selecting 2,3-dihydroxyhexadecanoic acid [Sequence-based prediction]
Module 1 on hasV (NRPS type1): condensation (Starter) - adenylation selecting threonine [Sequence-based prediction]
Module 2 on hasV (NRPS type1): condensation (DCL) - adenylation selecting threonine [Sequence-based prediction]
Module 3 on hasN (NRPS type1): condensation (LCL) - adenylation selecting threonine [Sequence-based prediction] - epimerase
Module 4 on hasN (NRPS type1): condensation (DCL) - adenylation selecting tyrosine [Sequence-based prediction] - epimerase
Module 5 on hasO (NRPS type1): condensation (DCL) - adenylation selecting threonine [Sequence-based prediction]
Module 6 on hasO (NRPS type1): condensation (DCL) - adenylation selecting glutamine [Sequence-based prediction] - epimerase
Module 7 on hasO (NRPS type1): condensation (DCL) - adenylation selecting glycine [Sequence-based prediction]
Module 8 on hasY (NRPS type1): condensation (LCL) - adenylation selecting threonine [Sequence-based prediction] - methyltransferase
Module 9 on hasY (NRPS type1): condensation (LCL) - adenylation selecting glutamine, tyrosine [Sequence-based prediction]

References: PMID 24742428, doi:10.1073/pnas.1320913111